indole-3-acetate biosynthesis I

Organism: Arabidopsis thaliana
Source: AraCyc 15.0

Identifier: PWYDQC-4
Synonyms: auxin biosynthesis; IPA auxin biosynthesis; IAA biosynthesis I
Pathway class: Auxin Biosynthesis
Evidence: experimental
References: PMID 22025724, 22155950

Summary:
The phytohormone family of auxins regulates many plant biological processes including cell division, elongation, differentiation, root initiation, tropic responses, flowering, fruit ripening, and senescence [PMID 15749753]. Indole-3-acetic acid (IAA) is the most abundant natural plant auxin.

This is the main tryptophan-dependent pathway for auxin biosynthesis in Arabidopsis thaliana and most likely other plants as well [PMID 22025724, 22155950]. Prior to the work of [PMID 22025724], each of the 2 reactions in this pathway were believed to participate in separate tryptophan-dependent pathways for auxin synthesis, one involving (indol-3-yl)pyruvate (IPA) and one involving a tryptamine intermediate (see indole-3-acetate biosynthesis II for a diagram that integrates the various pathways that have been suggested for IAA biosynthesis). However, it has now been shown that both enzymes participate in a simple pathway that generates indole-3-acetate from L-tryptophan in two steps [PMID 22025724]. 

Studies of Arabidopsis mutants indicate that indole acetaldehyde, previously considered an intermediate in the conversion of IPA to IAA, is not formed [PMID 22025724]. The pathway has been confirmed in several ways, including expression of the Arabidopsis YUC2 protein in E coli [PMID 22025724].

Mutations in the orthologous maize genes GDQC-114715 and GDQC-111218 greatly reduce auxin levels and have severe phenotypes, indicating that this pathway is important in maize as well [PMID 18799737, 21335375]. Double GDQC-114715/GDQC-111218 mutants have the same reduction in auxin levels as the GDQC-111218 single mutant, supporting the conclusion that these genes function in the same pathway [PMID 21335375].

Reaction steps:
1. L-tryptophan + pyruvate <=> L-alanine + (indol-3-yl)pyruvate (EC 2.6.1.99; RXN-10139)
   enzyme: L-tryptophan:pyruvate aminotransferase, encoded by TAA1 (AT1G70560.1); cofactors: pyridoxal 5'-phosphate; Km L-tryptophan 290 µM; evidence: experimental, PMID 18394996. Note: Enzymatic assays, in silico docking experiments, and mutant phenotypic analyses all suggest that L-tryptophan is the in vivo substrate for this enzyme [PMID 18394996, 18394997]. TAA1 has a Km of 0.29 mM and a Vmax of 12.9 μM/min when tested with L-tryptophan and pyruvate [PMID 18394996]. It is unclear whether pyruvate or 2-oxoglutarate is the more biologically relevant cosubstrate for this enzyme.
   enzyme: L-tryptophan--pyruvate aminotransferase, encoded by TAR1 (AT1G23320.1), TAR2 (AT4G24670.1); evidence: computational
2. (indol-3-yl)pyruvate + NADPH + oxygen + H+ => indole-3-acetate + CO2 + NADP+ + H2O (EC 1.14.13.168; RXNDQC-2)
   enzyme: indole-3-pyruvate monooxygenase, encoded by YUC3 (AT1G04610.1), YUC9 (AT1G04180.1), YUC10 (AT1G48910.1), YUC6 (AT5G25620.2), YUC5 (AT5G43890.1), YUC7 (AT2G33230.1), YUC4 (AT5G11320.1), AT4G32540.2, YUC11 (AT1G21430.1), YUC8 (AT4G28720.1); evidence: computational
   enzyme: tryptamine monooxygenase, encoded by YUC2 (AT4G13260.1); evidence: experimental, PMID 22025724
   enzyme: tryptamine monooxygenase, encoded by YUC1 (AT4G32540.1); evidence: curator inference

Genes (14): TAA1, TAR1, TAR2, YUC3, YUC9, YUC10, YUC6, YUC2, YUC5, YUC1, YUC7, YUC4, YUC11, YUC8
